mmu-miR-429-3p
Homo sapiens, miRTarBase

Content: experimentally tested microRNA to target interactions; genes are those of the organism named

Repressed targets with strong evidence (1):
- RAC1 (Rac family small GTPase 1): Luciferase reporter assay (site AUCAAAGGAGACAGACAGUAUUU); PMID 38767703
